ADD2
Type: protein
Organism: Homo sapiens
Identifier: P35612
Protein name: Beta-adducin

Curated causal relations that act on it:
- PRKACA (cAMP-dependent protein kinase catalytic subunit alpha) down-regulates the activity of ADD2 by phosphorylation at Ser713 (KKKFRTPsFLKKSKK), Ser726 (KKKEKVEs).
  Evidence (PMID 8810272; in vitro): Ser-726 and Ser-713 in the C-terminal MARCKS-related domains of - and -adducin, respectively, were identified as the major phosphorylation sites common for PKA and PKC. Phosphorylation by PKA, but not PKC, reduced the affinity of adducin for spectrin-F-actin complexes as well as the activity of adducin in promoting binding of spectrin to F-actin.
- PRKCA (Protein kinase C alpha type) down-regulates ADD2 by phosphorylation at Ser713 (KKKFRTPsFLKKSKK).
  Evidence (PMID 9679146; Homo sapiens): Pkc phosphorylation of native and recombinant adducin inhibited actin capping measured using pyrene-actin polymerization and abolished activity of adducin in recruiting spectrin to ends and sides of actin filaments
  Evidence (PMID 16116087; Homo sapiens): We now demonstrate that ptn stimulates the phosphorylation of serines 713 and 726 in the myristoylated alanine-rich protein kinase (pk) c substrate domain of beta-adducin through activation of either pkc alpha or beta.
- PRKCZ (Protein kinase C zeta type) down-regulates ADD2 by phosphorylation at Ser713 (KKKFRTPsFLKKSKK).
  Evidence (PMID 16116087; Homo sapiens): We now demonstrate that ptn stimulates the phosphorylation of serines 713 and 726 in the myristoylated alanine-rich protein kinase (pk) c substrate domain of beta-adducin through activation of either pkc alpha or beta.
- PRKCD (Protein kinase C delta type) acts, with unknown effect, on ADD2 by phosphorylation at Ser726 (KKKEKVEs), Ser713 (KKKFRTPsFLKKSKK).
  Evidence (PMID 8810272; in vitro): Ser-726 and Ser-713 in the C-terminal MARCKS-related domains of alpha- and beta-adducin, respectively, were identified as the major phosphorylation sites for PKC.